Data on one enzyme class from the literature (BRENDA) (part 4 of 6)
Reaction: dolichyl diphosphooligosaccharide + [protein]-L-asparagine = dolichyl diphosphate + a glycoprotein with the oligosaccharide chain attached by N-beta-D-glycosyl linkage to a protein L-asparagine

Source tissue:
- TbSTT3A transcribed in the bloodstream nor procyclic form; Trypanosoma brucei [Izquierdo 2009]
- TbSTT3B transcribed in the bloodstream nor procyclic form; Trypanosoma brucei [Izquierdo 2009]
- TbSTT3C not transcribed in the bloodstream nor procyclic form; Trypanosoma brucei [Izquierdo 2009]
- brain; Gallus gallus [Kaplan 1987]
- CH12.LX cell (lymphoma cell line CH12-LX); Mus musculus [Kelleher 2003]
- commercial preparation (about 95% purity); Homo sapiens [Gayen 2011]
- epimastigote; Trypanosoma cruzi [Bosch 1988]
- FAZA cell (hepatoma cell line); Rattus norvegicus [Kaplan 1987]
- fibroblast; Homo sapiens [Molinari 2008]
- HeLa cell; Homo sapiens [Mohorko 2011]
- Hep-G2 cell; Homo sapiens [Wilson 2008]
- intestine; Gallus gallus [Kaplan 1987]
- kidney; Gallus gallus [Kaplan 1987]
- liver; Gallus gallus, Mus musculus, Rattus norvegicus, Bos taurus, Sus scrofa [Kaplan 1987, Bause 1979, Bosch 1988, Bause 1983, Imperiali 1991, Bause 1997, Hardt 2001, Knauer 1999, Breuer 2001]
- lymphocyte; Homo sapiens [Kumar 1998]
- oviduct; Gallus gallus [Das 1980, Kaplan 1987, Welply 1985, Welply 1983, Knauer 1999]
- pancreas; Canis lupus familiaris [Kaplan 1987, Kelleher 1992, Kelleher 1997, Knauer 1999, Shibatani 2005, Kelleher 2003, Kelleher 2006]
- skin fibroblast; Homo sapiens [Kelleher 2003]
- thyroid gland; Gallus gallus [Ronin 1981]
- uterus; Oryctolagus cuniculus [Kaplan 1987]

Post-translational modification:
- glycoprotein (N-linked); Gallus gallus [Welply 1985]
- glycoprotein (oligosaccharyl transferase consists of nine different subunits. Three of the essential gene products, Ost1p, Wbp1p, and Stt3p, are N-linked glycoproteins. The four potential N-glycosylation sites in Ost1p and the two potential N-glycosylation sites in Wbp1p are occupied in the mature proteins. None of the N-glycosylation sites in these two proteins is conserved, and no defect in growth or oligosaccharyl transferase activity is observed when the N-glycosylation sites are mutated to block N-glycosylation in either subunit. Glycan chain of the Stt3p subunit (Man8GlcNAc2) is linked only to Asn539); Saccharomyces cerevisiae [Li 2005]
- glycoprotein (subunits STT3-A and STT3-B are both glycosylated); Canis lupus familiaris [Kelleher 2003]
- glycoprotein (the large soluble domains of the subunits Nlt1p and Wbp1p are glycosylated); Saccharomyces cerevisiae [Dempski 2004]

Variants:
- 3 of the 4 STT3 Leishmania major STT3 proteins (not STT3-3) can complement stt3 deficiency in Saccharomyces cerevisiae during vegetative growth but not during sporulation, addition of osmotic stabilizer sorbitol (1 M) rescues the lethal phenotype during sporulation in rare cases, the yeast enzyme complex subunits ost1, ost2, wbp1 and swp1 can also be complemented by the 3 Leishmania major functional STT3 homologues; Leishmania major [Hese 2008]
- mutation of the active-site cysteine residues of Ost6p and its paralogue Ost3p affect the glycosylation efficiency of a subset of glycosylation sites; Saccharomyces cerevisiae [Schulz 2009b]
- strains with deleted OST3 and OST6 loci are grown with plasmids introducing either one of the subunits; Saccharomyces cerevisiae [Schulz 2009a]
- the leaky rice mutant dgl1 displays a change of matrix polysaccharides in its root cell wall, shorter root cell length, smaller root meristem and cell death in the root. The dgl1 mutation leads to a defect in N-glycosylation in the root; Oryza sativa [Qin 2013]
- A162R (no obvious growth defect or staurosporine sensitivity); Saccharomyces cerevisiae [Chavan 2003]
- D166A (lethal phenotype); Saccharomyces cerevisiae [Chavan 2003]
- D167A (lethal phenotype); Saccharomyces cerevisiae [Chavan 2003]
- D47E (mutant does not support glycosylation in vivo); Leishmania major [Hese 2008]
- D518E (the four mutant STT3s forms a stable Oligosaccharyl transferase complex that has seriously impaired Oligosaccharyl transferase activity); Pyrococcus furiosus [Igura 2008]
- D518E (the replacement of a key residue, Asp518, located within the WWDYG signature motif (residues 516-520), leads to a distinct tertiary structure, even though both proteins have similar overall secondary structures, as demonstrated by CD, fluorescence and NMR spectroscopies. Asp518 plays a critical structural role, in addition to the catalytic role. The activity of the protein is confirmed by saturation transfer difference and nuclear magnetic resonance titration studies); Saccharomyces cerevisiae [Huang 2010]
- D518E (within WWDYG signature motif leads to distinct tertiary structure interfering with function (complete loss of N-linked glycosylation activity), lethal); Saccharomyces cerevisiae [Huang 2010]
- D520A (site-directed mutagensis of the AglB-S1 subunit of OST, the mutant cannot be expressed in Escherichia coli); Archaeoglobus fulgidus [Matsumoto 2012]
- D520N (site-directed mutagensis of the AglB-S1 subunit of OST, the mutant shows reduced OST activity compared to the wild-type enzyme); Archaeoglobus fulgidus [Matsumoto 2012]
- D526A (site-directed mutagensis of the AglB-S1 subunit of OST, the mutant cannot be expressed in Escherichia coli); Archaeoglobus fulgidus [Matsumoto 2012]
- D54A (XXD motif mutation, strongly reduced activity compared to wild-type); Campylobacter jejuni [Maita 2010]
- D583A (the four mutant STT3s forms a stable Oligosaccharyl transferase complex that has seriously impaired Oligosaccharyl transferase activity); Pyrococcus furiosus [Igura 2008]
- D647A (mutant does not support glycosylation in vivo, no growth of yeast cells); Leishmania major [Hese 2008]
- D706A (mutant does not support glycosylation in vivo, no growth of yeast cells); Leishmania major [Hese 2008]
- D97A (mutant does not support glycosylation in vivo, no growth of yeast cells); Leishmania major [Hese 2008]
- E113V (mutant (of the OST2 gene encoding the epsilon-subunit of oligosyltransferase) shows temperature sensitivity mainly due to the death of daughter cells); Saccharomyces cerevisiae [Sugiura 2006]
- E168A (lethal phenotype); Saccharomyces cerevisiae [Chavan 2003]
- E45E (reduced oligosaccharyltransferase activity, sufficient to allow growth of yeast cells); Leishmania major [Hese 2008]
- E521A (site-directed mutagensis of the AglB-S1 subunit of OST, the mutant cannot be expressed in Escherichia coli); Archaeoglobus fulgidus [Matsumoto 2012]
- E521Q (site-directed mutagensis of the AglB-S1 subunit of OST, the mutant shows reduced OST activity compared to the wild-type enzyme); Archaeoglobus fulgidus [Matsumoto 2012]
- E95A (mutant does not support glycosylation in vivo, no growth of yeast cells); Leishmania major [Hese 2008]
- G163R (staurosporine- and temperature-sensitive phenotype); Saccharomyces cerevisiae [Chavan 2003]
- G210/V393I (staurosporine- and temperature-sensitive phenotype); Saccharomyces cerevisiae [Chavan 2003]
- G210D (staurosporine- and temperature-sensitive phenotype); Saccharomyces cerevisiae [Chavan 2003]
- G374D (the missense mutation lies in the second half of the N-terminal luminal domain of ribophorin II subunit, the affected patient presents a fairly mild clinical phenotype, no clear genotype-phenotype correlation for this mutation); Homo sapiens [Mohorko 2011]
- G58R (mutant (of the OST2 gene encoding the epsilon-subunit of oligosyltransferase) shows temperature sensitivity mainly due to the death of daughter cells); Saccharomyces cerevisiae [Sugiura 2006]
- G86R (mutant (of the OST2 gene encoding the epsilon-subunit of oligosyltransferase) shows temperature sensitivity mainly due to the death of daughter cells); Saccharomyces cerevisiae [Sugiura 2006]
- I522A (site-directed mutagensis of the AglB-S1 subunit of OST, the mutant shows reduced OST activity compared to the wild-type enzyme); Archaeoglobus fulgidus [Matsumoto 2012]
- I535A (site-directed mutagensis of the AglB-S1 subunit of OST, the mutant cannot be expressed in Escherichia coli); Archaeoglobus fulgidus [Matsumoto 2012]
- I571A (MI motif mutation, strongly reduced activity compared to wild-type); Campylobacter jejuni [Maita 2010]
- K531A (site-directed mutagensis of the AglB-S1 subunit of OST, the mutant shows similar OST activity compared to the wild-type enzyme); Archaeoglobus fulgidus [Matsumoto 2012]
- K531D (site-directed mutagensis of the AglB-S1 subunit of OST, the mutant shows reduced OST activity compared to the wild-type enzyme); Archaeoglobus fulgidus [Matsumoto 2012]
- K531E (site-directed mutagensis of the AglB-S1 subunit of OST, the mutant shows reduced OST activity compared to the wild-type enzyme); Archaeoglobus fulgidus [Matsumoto 2012]
- K531R (site-directed mutagensis of the AglB-S1 subunit of OST, the mutant shows reduced OST activity compared to the wild-type enzyme); Archaeoglobus fulgidus [Matsumoto 2012]
- K586A (the four mutant STT3s forms a stable Oligosaccharyl transferase complex that has seriously impaired Oligosaccharyl transferase activity); Pyrococcus furiosus [Igura 2008]
- K586R (the four mutant STT3s forms a stable Oligosaccharyl transferase complex that has seriously impaired Oligosaccharyl transferase activity); Pyrococcus furiosus [Igura 2008]
- K709A (mutant does not support glycosylation in vivo, no growth of yeast cells); Leishmania major [Hese 2008]
- L570A (MI motif mutation, similar activity as wild-type); Campylobacter jejuni [Maita 2010]
- M524A (site-directed mutagensis of the AglB-S1 subunit of OST, the mutant cannot be expressed in Escherichia coli); Archaeoglobus fulgidus [Matsumoto 2012]
- M568A (MI motif mutation, similar activity as wild-type); Campylobacter jejuni [Maita 2010]
- N217Q (mutant of subunit Ost1p, normal growth phenotype, glycosylation change detected); Saccharomyces cerevisiae [Li 2005]
- N332Q (mutant of subunit Wbp1p, normal growth phenotype, glycosylation change detected); Saccharomyces cerevisiae [Li 2005]
- N336Q (mutant of subunit Ost1p, normal growth phenotype, glycosylation change detected); Saccharomyces cerevisiae [Li 2005]
- N400Q (mutant of subunit Ost1p, normal growth phenotype, glycosylation change detected); Saccharomyces cerevisiae [Li 2005]
- N528A (site-directed mutagensis of the AglB-S1 subunit of OST, the mutant shows reduced OST activity compared to the wild-type enzyme); Archaeoglobus fulgidus [Matsumoto 2012]
- N535Q (mutant of subunit Stt3p, lethal phenotype, glycosylation change detected); Saccharomyces cerevisiae [Li 2005]
- N536Q (mutant of subunit Stt3p, normal growth phenotype, glycosylation change detected); Saccharomyces cerevisiae [Li 2005]
- N539Q (mutant of subunit Stt3p, lethal phenotype, glycosylation change detected); Saccharomyces cerevisiae [Li 2005]
- N53A (XXD motif mutation, about 40% activity remains compared to wild-type); Campylobacter jejuni [Maita 2010]
- N540Q (mutant of subunit Stt3p, normal growth phenotype, glycosylation change detected); Saccharomyces cerevisiae [Li 2005]
- N60Q (mutant of subunit Stt3p, mutant of subunit Stt3p, normal growth phenotype, no glycosylation change detected); Saccharomyces cerevisiae [Li 2005]
- N60Q (mutant of subunit Wbp1p, normal growth phenotype, glycosylation change detected); Saccharomyces cerevisiae [Li 2005]
- N99Q (mutant of subunit Ost1p, normal growth phenotype, glycosylation change detected); Saccharomyces cerevisiae [Li 2005]
- N99Q/N217Q (mutant of subunit Ost1p, normal growth phenotype, glycosylation change detected); Saccharomyces cerevisiae [Li 2005]
- Q103K/Q106K (introducing basic residues in place of the wild-type neutral residues lining the peptide-binding groove of Ost3p, allows binding of a hydrophobic and acidic peptide. MBP-Ost3Q103K,Q106K variant shows significant binding to the peptide); Saccharomyces cerevisiae [Jamaluddin 2011]
- R159A (staurosporine- and temperature-sensitive phenotype); Saccharomyces cerevisiae [Chavan 2003]
- R404A (lethal phenotype); Saccharomyces cerevisiae [Chavan 2003]
- S158A (no obvious growth defect or staurosporine sensitivity); Saccharomyces cerevisiae [Chavan 2003]
- S160A (staurosporine- and temperature-sensitive phenotype); Saccharomyces cerevisiae [Chavan 2003]
- S164A (staurosporine- and temperature-sensitive phenotype); Saccharomyces cerevisiae [Chavan 2003]
- S52D (XXD motif mutation, strongly reduced activity compared to wild-type); Campylobacter jejuni [Maita 2010]
- S52E (XXD motif mutation, strongly reduced activity compared to wild-type); Campylobacter jejuni [Maita 2010]
- S569A (MI motif mutation, similar activity as wild-type); Campylobacter jejuni [Maita 2010]
- T518A (site-directed mutagensis of the AglB-S1 subunit of OST, the mutant cannot be expressed in Escherichia coli); Archaeoglobus fulgidus [Matsumoto 2012]
- T523A (site-directed mutagensis of the AglB-S1 subunit of OST, the mutant shows reduced OST activity compared to the wild-type enzyme); Archaeoglobus fulgidus [Matsumoto 2012]
- T537A (mutant of subunit Stt3p, lethal phenotype, glycosylation change detected); Saccharomyces cerevisiae [Li 2005]
- T537A/N539Q (mutant of subunit Stt3p, lethal phenotype, glycosylation change detected); Saccharomyces cerevisiae [Li 2005]
- T537S (mutant of subunit Stt3p, normal growth phenotype, glycosylation change detected); Saccharomyces cerevisiae [Li 2005]
- T541A (mutant of subunit Stt3p, extremely temperature-sensitive phenotype, glycosylation change detected); Saccharomyces cerevisiae [Li 2005]
- T541S (mutant of subunit Stt3p, normal growth phenotype, glycosylation change detected); Saccharomyces cerevisiae [Li 2005]
- V161R (no obvious growth defect or staurosporine sensitivity); Saccharomyces cerevisiae [Chavan 2003]
- W208A (lethal phenotype); Saccharomyces cerevisiae [Chavan 2003]
- Y131A (no growth defect or staurosporine sensitivity); Saccharomyces cerevisiae [Chavan 2003]
- Y165A (no obvious growth defect or staurosporine sensitivity); Saccharomyces cerevisiae [Chavan 2003]
- Y211A (no growth defect or staurosporine sensitivity); Saccharomyces cerevisiae [Chavan 2003]
- Y397A (no growth defect or staurosporine sensitivity); Saccharomyces cerevisiae [Chavan 2003]

Subunits:
- Archaeoglobus AglB lacks a beta-barrel-like structure found in other AglBs and PglBs,but AglB contains a kinked helix bearing a conserved motif, called DK/MI motif, it is a variant type of the DK motif with the insertion, this particular type of the DK motif contributes to the activity. Structure comparisons, overview; Archaeoglobus fulgidus [Matsumoto 2012]
- after SDS-PAGE the most active fractions contain four predominant protein bands with apparent molecular weight in the 50000 Da to 65000 Da range. N-terminal sequence analysis identifies the protein as ribophorin I, ribophorin II, and a 50000 Da homologue of Wbp1, a yeast protein essential for N-glycosylation; Homo sapiens [Kumar 1998]
- analysis of the organization of the translocon-oligosaccharyl transferase supercomplex using chemical cross-linking and splitubiquitin analysis; Saccharomyces cerevisiae [Chavan 2005]
- dolichyl-diphosphooligosaccharide-protein glycosyltransferase subunit STT3: 81529 Da; Saccharomyces cerevisiae [Spirig 1997]
- functional and structural investigations of the Ost3/6p components of the yeast enzyme. Genetic, biochemical and structural analyses of the lumenal domain of Ost6p reveals oxidoreductase activity mediated by a thioredoxin-like fold with a distinctive active-site loop that changed conformation with redox state; Saccharomyces cerevisiae [Schulz 2009b]
- heteromeric complex of five subunits; Saccharomyces cerevisiae [Pathak 1997]
- multimeric complex containing eight different proteins, one of which (Stt3p) is the catalytic subunit; Saccharomyces cerevisiae [Castro 2006]
- multimeric membrane-bound enzyme complex comprising nine integral membrane subunits; Saccharomyces cerevisiae [Dempski 2004]
- multiple distinct protein complexes (OSTC(I), OSTC(II) and OSTC(III) are detected. All known mammalian OST subunits 8STT3-A, ribophorin I, ribophorin II, OST48 and DAD1) are present in all complexes and the proteins DC2 and KCP2 (keratinocyte-associated protein 2) are copurified with OST; Canis lupus familiaris [Shibatani 2005]
- oligosaccharyl transferase consists of nine different subunits, all of which contain one or more predicted transmembrane segments. In yeast, five of these proteins are encoded by essential genes, Swp1p, Wbp1p, Ost2p, Ost1p and Stt3p; Saccharomyces cerevisiae [Lennarz 2007]
- oligosaccharyl transferase consists of nine different subunits, all of which contain one or more predicted transmembrane segments. In yeast, five of these proteins are encoded by essential genes, Swp1p, Wbp1p, Ost2p, Ost1p and Stt3p. Four others are not essential Ost3p, Ost4p, Ost5p, Ost6p. Ost2p may aid Wbp1p in recognition of the Dol-PP-oligosaccharide; Saccharomyces cerevisiae [Lennarz 2007]
- oligosaccharyl transferase consists of nine different subunits, all of which contain one or more predicted transmembrane segments. In yeast, five of these proteins are encoded by essential genes, Swp1p, Wbp1p, Ost2p, Ost1p and Stt3p. Ost4p functions to bind Ost3p and Stt3p together in a subcomplex of oligosaccharyl transferase via interactions with its amino-acid residues near the cytosolic leaflet of the endoplasmic reticulum membrane. Ost4p is proposed to be responsible for recruiting Ost3p or Ost6p into the oligosaccharyl transferase complex; Saccharomyces cerevisiae [Lennarz 2007]
- oligosaccharyl transferase consists of nine different subunits, all of which contain one or more predicted transmembrane segments. In yeast, five of these proteins are encoded by essential genes, Swp1p, Wbp1p, Ost2p, Ost1p and Stt3p. Since the lumenal domain of Swp1p interacts with that of Ost1p, it may aid Ost1p in funneling nascent polypeptide chains into the active site of the oligosaccharyl transferase complex; Saccharomyces cerevisiae [Lennarz 2007]
- oligosaccharyl transferase consists of nine different subunits, all of which contain one or more predicted transmembrane segments. In yeast, five of these proteins are encoded by essential genes, Swp1p, Wbp1p, Ost2p, Ost1p and Stt3p. Specific interaction between Ost3p and Sbh1p; Saccharomyces cerevisiae [Lennarz 2007]
- oligosaccharyl transferase subunits display specific interactions with each other in a functional complex. A distinct conformation rearrangement takes place when the enzyme complex changes from the nonfunctional state to the activated functional state; Saccharomyces cerevisiae [Yan 2005]
- oligosaccharyltransferase activity is mediated by a protein complex composed of ribophorin I, 66000 Da, and ribophorin II, 63000 Da, and a 48000 Da protein; Canis lupus familiaris [Kelleher 1992]
- protein complex oligosaccharyltransferase consists of two isoforms with distinct functions differing only in the presence of the two related Ost3 and Ost6p proteins. The OST6-complex is found to be important for cell wall integrity and temperature stress. Ost3p and Ost6p are not essential for OST activity, and can in part displace each other in the complex when overexpressed; Saccharomyces cerevisiae [Schwarz 2005]
- six different subunits are detected in the wild-type complex, including Stt3p, Ost1p, Wbp1p, Swp1p, Ost3p, and Ost6p. The small 3.4-kDa subunit Ost4p is required for the incorporation of either Ost3p or Ost6p into the complex, resulting in two, functionally distinct OTase complexes in vivo. Ost3p and Ost6p are not absolutely required for OTase activity, but modulate the affinity of the enzyme toward different protein substrates; Saccharomyces cerevisiae [Spirig 2005]
- subunit STT3-A and SST3-B are both expressed in lymphoma cell line CH12-LX; Mus musculus [Kelleher 2003]
- subunit STT3-A and SST3-B are both expressed in skin fibroblasts; Homo sapiens [Kelleher 2003]
- subunit STT3-A is only recovered in the OST-III peak, while STT3-B subunit coelutes with OST-I and OST-II. Oligosaccharyltransferase isoforms that contain different catalytic STT3 subunits have distinct enzymatic properties. OST isoforms that incorporate STT3-B as a subunit are substantially more active and show a reduced ability to discriminate between donor substrates with different oligosaccharide structures; Canis lupus familiaris [Kelleher 2003]
- the 12500 Da DAD1 protein is a tightly associated subunit of the OST both in intact membrane and in purified enzyme; Canis lupus familiaris [Kelleher 1997]
- the eukaryotic oligosaccharyltransferase is a complex of multiple non-identical subunits. The Yeast oligosaccharyltransferase enzyme complex contains a single Stt3 subunit; Saccharomyces cerevisiae [Mohanty 2020]
- the eukaryotic oligosaccharyltransferase is a complex of multiple non-identical subunits. The human oligosaccharyltransferase complex is formed with either STT3A or STT3B, two paralogues of Stt3. Human oligosaccharyltransferase complexes, OST-A (with STT3A) and OST-B (containing STT3B); Homo sapiens [Mohanty 2020]
- the oligosaccharyl transferase complex contains nine subunits. The purified OT complex has an apparent mass of about 500000 Da, suggesting a dimeric configuration. The dimeric structure of OT might be required for effective association with the translocon dimer and for its allosteric regulation during cotranslational glycosylation; Saccharomyces cerevisiae [Chavan 2006]
- x * 48000, SDS-PAGE; Oryza sativa [Qin 2013]
- x * 48900, OST48, + x * 68700, ribophorin I, + x * 69300, ribophorin II + ?, calculation from nucleotide sequence; Sus scrofa [Hardt 2001]
- x * 60000, SDS-PAGE; Gallus gallus [Kaplan 1987, Welply 1985]
- x * 62000-64000, Ost1p, + x * 6000, Stt3p, + x * 47000, Wbp1p, + x * 34000, Ost3p, + x * 32000, Ost6p, + x * 30000, Swp1p, + x * 16000, Ost2p, + x * 9500, Ost5p, + x * 3600, Ost4p; Saccharomyces cerevisiae [Knauer 1999]
- x * 66000 + x * 63000 + x * 48000, SDS-PAGE; Canis lupus familiaris [Kelleher 1992]
- x * 78000, Stt3p, + x * 64000, Ost1p, + x * 45000, Wbp1p, + x * 34000, Ost3p, + x * 30000, Swp1p, + x * 16000, Ost2p, + x * 9500, Ost5p, + x * 3600, Ost4p, the enzyme is composed of equimolar amounts of eight subunits, the enzyme is composed of the following three subcomplexes: 1. Stt3p-Ost4p-Ast3p, 2. Swp1p-Wbp1p-Ost2p0, 3. Ost1p-Aso5p, SDS-PAGE; Saccharomyces cerevisiae [Karaoglu 1997]
- x * 80000, SDS-PAGE; Saccharomyces cerevisiae [Kaplan 1987]
- dimer (2 * 105000, SDS-PAGE); Pyrococcus furiosus [Igura 2008]
- dimer (2 * 80000, SDS-PAGE); Leishmania major [Nasab 2008]
- heptamer (heteromeric OST complex comprising seven subunits, Stt3 proteins are the catalytic subunits of eukaryotic OST complexes, structure-function relationships, ddetailed overview. In the yeast OST complex, OST4p regulates the incorporation of the two functionally equivalent, but mutually exclusive, subunits OST3p and OST6p); Canis lupus familiaris [Mohorko 2011]
- heptamer (heteromeric OST complex comprising seven subunits, Stt3 proteins are the catalytic subunits of eukaryotic OST complexes, structure-function relationships, detailed overview. Canine OST isoforms harboring the different Stt3 proteins differ in catalytic activity and substrate selectivity. OST complexes with the Stt3-B isoform are more active reaching 8 to 12fold higher Vmax values for glycopeptide formation than complexes containing Stt3-A); Saccharomyces cerevisiae [Mohorko 2011]
- heptamer (the heptameric human OST complex contains the subunits ribophorin I (OST1p), ribophorin II (Swp1p), OST48 (Wbp1p), OST4 (OST4), Stt3-A/Stt3-B (Stt3p), N33/Tusc3 and IAP (OST3p and OST6p), and DAD1 (OST2p), struccture-function relationships, Stt3 proteins are the catalytic subunits of eukaryotic OST complexes, detailed overview. Human OST4 contains a very short luminal segment with one transmembrane span followed by a cytoplasmic part consisting of approximately ten residues); Homo sapiens [Mohorko 2011]
- heptamer (the human Ost4 protein contains 37 amino acids, i.e. MITDVQLAIFANMLGVSLFLLVVLYHYVAVNNPKKQE, Ost4 is a small membrane protein and belongs to one of the seven subunits of human OST, structure analysis by NMR spectroscopy, residues 5-30 adopt an alpha-helical structure, and a kink structure in the transmembrane domain may be important for its function, overview); Homo sapiens [Gayen 2011]
- monomer (1 * 180000); Leishmania major [Hese 2008]
- nonamer (the enzyme consists of nine subunits. Five of them, Wbp1, Swp1, Stt3, Ost1, and Ost2, are essential for viability of the cell, whereas Ost4, Ost5, Ost3, and Ost6 are not essential but are required for maximal OST activity: Wbp1 (49392 Da), Swp1 (31653 Da), Stt3 (81529 Da), Ost1 (54072 Da), Ost2 (14698 Da), Ost3, Ost4, Ost5, and Ost6, calculated from sequence); Saccharomyces cerevisiae [Hese 2008]
- octamer (eight polypeptides assemble into a heterooctameric yeast OST complex composed of one copy each of Ost1p, Ost2p, Ost3p or Ost6p, Ost4p, Ost5p, Wbp1p, Swp1p, and Stt3p); Saccharomyces cerevisiae [Kelleher 2006]

Enzyme: EC 2.4.99.18: dolichyl-diphosphooligosaccharide-protein glycotransferase.

References:
[Das 1980] Das, R.C.; Heath, E.C. Dolichyldiphosphoryloligosaccharide-protein oligosaccharyltransferase; solubilization, purification, and properties (1980), Proc. Natl. Acad. Sci. USA, 77, 3811-3815.
[Kaplan 1987] Kaplan, H.A.; Welply, J.K.; Lennarz, W.J. Oligosaccharyl transferase: the central enzyme in the pathway of glycoprotein assembly (1987), Biochim. Biophys. Acta, 906, 161-173.
[Bause 1979] Bause, E. Studies on the acceptor specificity of asparagine-N-glycosyl-transferase from rat liver (1979), FEBS Lett., 103, 296-299.
[Bosch 1988] Bosch, M.; Trombetta, S.; Engstrom, U.; Parodi, A.J. Characterization of dolichol diphosphate oligosaccharide: protein oligosaccharyltransferase and glycoprotein-processing glucosidases occurring in trypanosomatid protozoa (1988), J. Biol. Chem., 263, 17360-17365.
[Bause 1983] Bause, E. Active-site-directed inhibition of asparagine N-glycosyltransferases with epoxy-peptide derivatives (1983), Biochem. J., 209, 323-330.
[Welply 1985] Welply, J.K.; Shenbagamurthi, P.; Naider, F.; Park, H.R.; Lennarz, W.J. Active site-directed photoaffinity labeling and partial characterization of oligosaccharyltransferase (1985), J. Biol. Chem., 260, 6459-6465.
[Kelleher 1992] Kelleher, D.J.; Kreibich, G.; Gilmore, R. Oligosaccharyltransferase activity is associated with a protein complex composed of ribophorins I and II and a 48 kd protein (1992), Cell, 69, 55-65.
[Imperiali 1991] Imperiali, B.; Shannon, K.L. Differences between Asn-Xaa-Thr-containing peptides: a comparison of solution conformation and substrate behavior with oligosaccharyltransferase (1991), Biochemistry, 30, 4374-4380.
[Welply 1983] Welply, J.K.; Shenbagamurthi, P.; Lennarz, W.J.; Naider, F. Substrate recognition by oligosaccharyltransferase. Studies on glycosylation of modified Asn-X-Thr/Ser tripeptides (1983), J. Biol. Chem., 258, 11856-11863.
[Ronin 1981] Ronin, C.; Granier, C.; Caseti, C.; Bouchilloux, S.; van Rietschoten, J. Synthetic substrates for thyroid oligosaccharide transferase. Effects of peptide chain length and modifications in the Asn-Xaa-Thr-region (1981), Eur. J. Biochem., 118, 159-164.
[Bause 1997] Bause, E.; Wesemann, M.; Bartoschek, A.; Breuer, W. Epoxyethylglycyl peptides as inhibitors of oligosaccharyltransferase: double-labelling of the active site (1997), Biochem. J., 322, 95-102.
[Karaoglu 1997] Karaoglu, D.; Kelleher, D.J.; Gilmore, R. The highly conserved Stt3 protein is a subunit of the yeast oligosaccharyltransferase and forms a subcomplex with Ost3p and Ost4p (1997), J. Biol. Chem., 272, 32513-32520.
[Kelleher 1997] Kelleher, D.J.; Gilmore, R. DAD1, the defender against apoptotic cell death, is a subunit of the mammalian oligosaccharyltransferase (1997), Proc. Natl. Acad. Sci. USA, 94, 4994-4999.
[Pathak 1997] Pathak, R.; Imperiali, B. A dual affinity tag on the 64-kDa Nlt1p subunit allows the rapid characterization of mutant yeast oligosaccharyl transferase complexes (1997), Arch. Biochem. Biophys., 338, 1-6.
[Kumar 1998] Kumar, V.; Heinemann, F.S.; Ozols, J. Interleukin-2 induces N-glycosylation in T-cells: characterization of human lymphocyte oligosaccharyltransferase (1998), Biochem. Biophys. Res. Commun., 247, 524-529.
[Hardt 2001] Hardt, B.; Aparicio, R.; Bause, E. The oligosaccharyltransferase complex from pig liver: cDNA cloning, expression and functional characterisation (2001), Glycoconj. J., 17, 767-779.
[Knauer 1999] Knauer, R.; Lehle, L. The oligosaccharyltransferase complex from yeast (1999), Biochim. Biophys. Acta, 1426, 259-273.
[Breuer 2001] Breuer, W.; Klein, R.A.; Hardt, B.; Bartoschek, A.; Bause, E. Oligosaccharyltransferase is highly specific for the hydroxy amino acid in Asn-Xaa-Thr/Ser (2001), FEBS Lett., 501, 106-110.
[Dempski 2004] Dempski, R.E., Jr.; Imperiali, B. Heterologous expression and biophysical characterization of soluble oligosaccharyl transferase subunits (2004), Arch. Biochem. Biophys., 431, 63-70.
[Shibatani 2005] Shibatani, T.; David, L.L.; McCormack, A.L.; Frueh, K.; Skach, W.R. Proteomic analysis of mammalian oligosaccharyltransferase reveals multiple subcomplexes that contain Sec61, TRAP, and two potential new subunits (2005), Biochemistry, 44, 5982-5992.
[Chavan 2003] Chavan, M.; Rekowicz, M.; Lennarz, W. Insight into functional aspects of Stt3p, a subunit of the oligosaccharyl transferase. Evidence for interaction of the N-terminal domain of Stt3p with the protein kinase C cascade (2003), J. Biol. Chem., 278, 51441-51447.
[Li 2005] Li, G.; Yan, Q.; Nita-Lazar, A.; Haltiwanger, R.S.; Lennarz, W.J. Studies on the N-glycosylation of the subunits of oligosaccharyl transferase in Saccharomyces cerevisiae (2005), J. Biol. Chem., 280, 1864-1871.
[Kelleher 2003] Kelleher, D.J.; Karaoglu, D.; Mandon, E.C.; Gilmore, R. Oligosaccharyltransferase isoforms that contain different catalytic STT3 subunits have distinct enzymatic properties (2003), Mol. Cell, 12, 101-111.
[Sugiura 2006] Sugiura, M.; Takagi, H. Yeast cell death caused by mutation of the OST2 gene encoding the epsilon-subunit of Saccharomyces cerevisiae oligosaccharyltransferase (2006), Biosci. Biotechnol. Biochem., 70, 1234-1241.
[Schwarz 2005] Schwarz, M.; Knauer, R.; Lehle, L. Yeast oligosaccharyltransferase consists of two functionally distinct sub-complexes, specified by either the Ost3p or Ost6p subunit (2005), FEBS Lett., 579, 6564-6568.
[Kelleher 2006] Kelleher, D.J.; Gilmore, R. An evolving view of the eukaryotic oligosaccharyltransferase (2006), Glycobiology, 16, 47R-62R.
[Chavan 2005] Chavan, M.; Yan, A.; Lennarz, W.J. Subunits of the translocon interact with components of the oligosaccharyl transferase complex (2005), J. Biol. Chem., 280, 22917-22924.
[Yan 2005] Yan, A.; Wu, E.; Lennarz, W.J. Studies of yeast oligosaccharyl transferase subunits using the split-ubiquitin system: topological features and in vivo interactions (2005), Proc. Natl. Acad. Sci. USA, 102, 7121-7126.
[Castro 2006] Castro, O.; Movsichoff, F.; Parodi, A.J. Preferential transfer of the complete glycan is determined by the oligosaccharyltransferase complex and not by the catalytic subunit (2006), Proc. Natl. Acad. Sci. USA, 103, 14756-14760.
[Chavan 2006] Chavan, M.; Chen, Z.; Li, G.; Schindelin, H.; Lennarz, W.J.; Li, H. Dimeric organization of the yeast oligosaccharyl transferase complex (2006), Proc. Natl. Acad. Sci. USA, 103, 8947-8952.
[Lennarz 2007] Lennarz, W.J. Studies on oligosaccharyl transferase in yeast (2007), Acta Biochim. Pol., 54, 673-677.
[Molinari 2008] Molinari, F.; Foulquier, F.; Tarpey, P.S.; Morelle, W.; Boissel, S.; Teague, J.; Edkins, S.; Futreal, P.A.; Stratton, M.R.; Turner, G.; Matthijs, G.; Gecz, J.; Munnich, A.; Colleaux, L. Oligosaccharyltransferase-subunit mutations in nonsyndromic mental retardation (2008), Am. J. Hum. Genet., 82, 1150-1157.
[Igura 2008] Igura, M.; Maita, N.; Kamishikiryo, J.; Yamada, M.; Obita, T.; Maenaka, K.; Kohda, D. Structure-guided identification of a new catalytic motif of oligosaccharyltransferase (2008), EMBO J., 27, 234-243.
[Wilson 2008] Wilson, C.M.; Roebuck, Q.; High, S. Ribophorin I regulates substrate delivery to the oligosaccharyltransferase core (2008), Proc. Natl. Acad. Sci. USA, 105, 9534-9539.
[Huang 2010] Huang, C.; Mohanty, S.; Banerjee, M. A novel method of production and biophysical characterization of the catalytic domain of yeast oligosaccharyl transferase (2010), Biochemistry, 49, 1115-1126.
[Izquierdo 2009] Izquierdo, L.; Schulz, B.L.; Rodrigues, J.A.; Guether, M.L.; Procter, J.B.; Barton, G.J.; Aebi, M.; Ferguson, M.A. Distinct donor and acceptor specificities of Trypanosoma brucei oligosaccharyltransferases (2009), EMBO J., 28, 2650-2661.
[Spirig 2005] Spirig, U.; Bodmer, D.; Wacker, M.; Burda, P.; Aebi, M. The 3.4-kDa Ost4 protein is required for the assembly of two distinct oligosaccharyltransferase complexes in yeast (2005), Glycobiology, 15, 1396-1406.
[Hese 2008] Hese, K.; Otto, C.; Routier, F.H.; Lehle, L. The yeast oligosaccharyltransferase complex can be replaced by STT3 from Leishmania major (2008), Glycobiology, 19, 160-171.
[Maita 2010] Maita, N.; Nyirenda, J.; Igura, M.; Kamishikiryo, J.; Kohda, D. Comparative structural biology of eubacterial and archaeal oligosaccharyltransferases (2010), J. Biol. Chem., 285, 4941-4950.
[Nasab 2008] Nasab, F.P.; Schulz, B.L.; Gamarro, F.; Parodi, A.J.; Aebi, M. All in one: Leishmania major STT3 proteins substitute for the whole oligosaccharyltransferase complex in Saccharomyces cerevisiae (2008), Mol. Biol. Cell, 19, 3758-3768.
[Schulz 2009a] Schulz, B.L.; Aebi, M. Analysis of glycosylation site occupancy reveals a role for Ost3p and Ost6p in site-specific N-glycosylation efficiency (2009), Mol. Cell. Proteomics, 8, 357-364.
[Spirig 1997] Spirig, U.; Glavas, M.; Bodmer, D.; Reiss, G.; Burda, P.; Lippuner, V.; te Heesen, S.; Aebi, M. The STT3 protein is a component of the yeast oligosaccharyltransferase complex (1997), Mol. Gen. Genet., 256, 628-637.
[Schulz 2009b] Schulz, B.L.; Stirnimann, C.U.; Grimshaw, J.P.; Brozzo, M.S.; Fritsch, F.; Mohorko, E.; Capitani, G.; Glockshuber, R.; Grütter, M.G.; Aebi, M. Oxidoreductase activity of oligosaccharyltransferase subunits Ost3p and Ost6p defines site-specific glycosylation efficiency (2009), Proc. Natl. Acad. Sci. USA, 106, 11061-11066.
[Gayen 2011] Gayen, S.; Kang, C. Solution structure of a human minimembrane protein Ost4, a subunit of the oligosaccharyltransferase complex (2011), Biochem. Biophys. Res. Commun., 409, 572-576.
[Matsumoto 2012] Matsumoto, S.; Igura, M.; Nyirenda, J.; Matsumoto, M.; Yuzawa, S.; Noda, N.; Inagaki, F.; Kohda, D. Crystal structure of the C-terminal globular domain of oligosaccharyltransferase from Archaeoglobus fulgidus at 1.75 A resolution (2012), Biochemistry, 51, 4157-4166.
[Mohorko 2011] Mohorko, E.; Glockshuber, R.; Aebi, M. Oligosaccharyltransferase: the central enzyme of N-linked protein glycosylation (2011), J. Inherit. Metab. Dis., 34, 869-878.
[Jamaluddin 2011] Jamaluddin, M.F.; Bailey, U.M.; Tan, N.Y.; Stark, A.P.; Schulz, B.L. Polypeptide binding specificities of Saccharomyces cerevisiae oligosaccharyltransferase accessory proteins Ost3p and Ost6p (2011), Protein Sci., 20, 849-855.
[Qin 2013] Qin, C.; Li, Y.; Gan, J.; Wang, W.; Zhang, H.; Liu, Y.; Wu, P. OsDGL1, a homolog of an oligosaccharyltransferase complex subunit, is involved in N-glycosylation and root development in rice (2013), Plant Cell Physiol., 54, 129-137.
[Mohanty 2020] Mohanty, S.; Chaudhary, B.P.; Zoetewey, D. Structural insight into the mechanism of N-linked glycosylation by oligosaccharyltransferase (2020), Biomolecules, 10, 624 .